# CHRNA4
Type: protein
Organism: Homo sapiens
Identifier: P43681
Protein name: Neuronal acetylcholine receptor subunit alpha-4

Targets:
1. CHRNA4 is a component of Neuronal nicotinic acetylcholine receptor complex, 3xalpha4-2xbeta2 (complex). PMID 25460185
2. CHRNA4 is a component of Neuronal nicotinic acetylcholine receptor complex, alpha4-alpha5-beta2 (complex). PMID 25460185